Organism: Campylobacter jejuni subsp. jejuni serotype O:23/36 (strain 81-176)

Member: Phosphatidylglycerol--prolipoprotein diacylglyceryl transferase, gene lgt (CJJ81176_0431), UniProt A1VYC7, EC 2.5.1.145
  L-cysteinyl-[prolipoprotein] + a 1,2-diacyl-sn-glycero-3-phospho-(1'-sn-glycerol) = an S-1,2-diacyl-sn-glyceryl-L-cysteinyl-[prolipoprotein] + sn-glycerol 1-phosphate + H(+) [RHEA:56712]
  Location: Cell inner membrane; Multi-pass membrane protein
  Evidence for the pathway: by sequence model

Pathway: lipoprotein biosynthesis (diacylglyceryl transfer) (protein modification) in Campylobacter jejuni subsp. jejuni serotype O:23/36 (strain 81-176).
